Pathway figure: The notch signalling pathway in prostate cancer
Paper: Hypoxia, notch signalling, and prostate cancer. Laure Marignol, et al. Nat Rev Urol. ;10(7):405-413. PMC5240418, F1
Text mining of the figure suggests these Homo sapiens genes: DLL1, NOTCH1, HEY1

Caption: The notch signalling pathway in prostate cancer. The notch ligands jagged-1, jagged-2, and DLL1 are overexpressed in prostate cancer cells (1). The notch receptors notch 1 and notch 2 are overexpressed in prostate cancer cells (2). Ligand-receptor interaction leads to cleavage of the notch intracellular domain (NICD), which translocates to the nucleus (3). Binding of the NICD to the transcriptional repressor RBPJ in the nucleus leads to the expression of notch target genes HES1 and HEY1 (4) and the regulation of differentiation, proliferation, angiogenesis, cell migration, and apoptosis (5). Abbreviations: NICD, notch intracellular domain; RBPJ, recombining binding protein suppressor of hairless.
